Type: synthetic organic

Targets:
lysine demethylase 5B [KDM5B] (inhibitor, inhibition; pIC50 5.0; human; PMID 25279926)
lysine demethylase 5C [KDM5C] (inhibitor, inhibition; pIC50 4.8; human; PMID 25279926)
lysine demethylase 6A [KDM6A] (inhibitor, inhibition; pIC50 5.2; human; PMID 25279926)
lysine demethylase 6B [KDM6B] (inhibitor, inhibition; pIC50 5.1; human; PMID 25279926)

Ligand: GSK-J4